One subsystem of Casini2022 - Methanothermobacter marburgensis Marburg (BioModels MODEL2211290003), a genome-scale metabolic model of Methanothermobacter marburgensis str. Marburg: 6 reactions and 15 genes.

reaction | equation | compartment | EC | gene rule | PMID
Por: Pyruvate synthase | carbon dioxide + reduced ferredoxin + Acetyl-CoA + Intracellular proton, H+_c ⇌ oxidized ferredoxin + Coenzyme A, CoA-SH + Pyruvate | cytosol | 1.2.7.1 | ISG34_01570 and ISG34_01565 and ISG34_01575 and ISG34_01580 and ISG34_01560 and ISG34_01555 | -
pycAB: Pyruvate carboxylase | ATP + Pyruvate + Bicarbonate → ADP + Phosphate + Oxaloacetate + Intracellular proton, H+_c | cytosol | 6.4.1.1 | ISG34_02425 and ISG34_07355 | -
Mdh: malate dehydrogenase (NADH) | Intracellular proton, H+_c + NADH + Oxaloacetate → L-Malate or S-malate + NAD+ | cytosol | 1.1.1.37 | ISG34_03185 | -
Fum: fumarate hydratase | L-Malate or S-malate ⇌ water + Fumarate, Fumaric acid | cytosol | 4.2.1.2 | ISG34_06655 and ISG34_01550 and ISG34_02390 and ISG34_07400 | -
Tfr:thio fumarate reductase | Fumarate, Fumaric acid + coenzyme M, 2-mercaptoethanesulfonate, 2-mercaptoethanesulphonic acid + coenzyme B, HTP ⇌ CoB-CoM heterodisulfide, Coenzyme M-HTP heterodisulfide, CoM-S-S-CoB, Coenzyme M 7-mercaptoheptanoylthreonine-phosphate heterodisulfide + Succinate | cytosol | 1.3.4.1 | ISG34_00435 and ISG34_02085 | -
Mdh: malate dehydrogenase (NADHP) | Intracellular proton, H+_c + NADPH + Oxaloacetate → L-Malate or S-malate + NADP+, coenzyme II | cytosol | 1.1.1.82 | ISG34_03185 | -

Genes: ISG34_01570, ISG34_01565, ISG34_01575, ISG34_01580, ISG34_01560, ISG34_01555, ISG34_02425, ISG34_07355, ISG34_03185, ISG34_06655, ISG34_01550, ISG34_02390, ISG34_07400, ISG34_00435, ISG34_02085

Subsystem: Citrate Cycle (TCA), Pyruvate Metabolism